# Ganglioside GalNAc-GD1a(d18:1(4E))

SwissLipids class SLM:000758417.
Synonyms: N-acetyl-beta-D-galactosaminyl-(1->4)-[N-acetyl-alpha-neuraminosyl-(2->3)]-beta-D-galactosyl-(1->3)-N-acetyl-beta-D-galactosaminyl-(1->4)-[N-acetyl-alpha-neuraminosyl-(2->3)]-beta-D-galactosyl-(1->4)-beta-D-glucosyl-(1<->1')-ceramide(d18:1(4E))(2-)
Parent class: ganglioside GalNAc-GD1a
Formula: C75H124N5O44R
SMILES: [C@@]1(O[C@H]2[C@H]([C@H](O[C@H]([C@@H]2O)O[C@@H]3[C@H](O[C@@H](OC[C@@H]([C@@H](/C=C/CCCCCCCCCCCCC)O)NC(=O)*)[C@@H]([C@H]3O)O)CO)CO)O[C@H]4[C@@H]([C@H]([C@@H](O)[C@H](O4)CO)O[C@@H]5O[C@@H]([C@@H]([C@@H]([C@H]5O)O[C@]6(O[C@]([C@@H]([C@H](C6)O)NC(C)=O)([C@@H]([C@@H](CO)O)O)[H])C([O-])=O)O[C@H]7[C@@H]([C@H]([C@@H](O)[C@H](O7)CO)O)NC(C)=O)CO)NC(C)=O)(O[C@]([C@H](NC(=O)C)[C@H](C1)O)([C@@H]([C@H](O)CO)O)[H])C([O-])=O
ChEBI: CHEBI:141798
Lipid structures in the class: 85